MNXR119790: 7beta-hydroxysteroid dehydrogenase (NADP(+))

Reaction: H(+) (MNXM1) + 7-oxolithocholate (MNXM65054) + NADPH (MNXM738702) = NADP(+) (MNXM5) + ursodeoxycholate (MNXM728837)
Mass and charge balanced.
Compounds:
- H(+) (MNXM1; mnx:PROTON), H, charge 1, SMILES [H+]
- 7-oxolithocholate (MNXM65054; chebi:78605), C24H37O4, charge -1, SMILES C[C@H](CCC(=O)[O-])[C@H]1CC[C@H]2[C@@H]3C(=O)C[C@@H]4C[C@H](O)CC[C@]4(C)[C@H]3CC[C@]12C
- NADPH (MNXM738702; chebi:57783), C21H26N7O17P3, charge -4, SMILES NC(=O)C1=CN([C@@H]2O[C@H](COP(=O)([O-])OP(=O)([O-])OC[C@H]3O[C@@H](N4C=NC5=C4N=CN=C5N)[C@H](OP(=O)([O-])[O-])[C@@H]3O)[C@@H](O)[C@H]2O)C=CC1
- NADP(+) (MNXM5; chebi:58349), C21H25N7O17P3, charge -3, SMILES NC(=O)C1=CC=C[N+]([C@@H]2O[C@H](COP(=O)([O-])OP(=O)([O-])OC[C@H]3O[C@@H](N4C=NC5=C4N=CN=C5N)[C@H](OP(=O)([O-])[O-])[C@@H]3O)[C@@H](O)[C@H]2O)=C1
- ursodeoxycholate (MNXM728837; chebi:78604), C24H39O4, charge -1, SMILES C[C@H](CCC(=O)[O-])[C@H]1CC[C@H]2[C@@H]3[C@@H](O)C[C@@H]4C[C@H](O)CC[C@]4(C)[C@H]3CC[C@]12C
EC numbers: 1.1.1.201 (7beta-hydroxysteroid dehydrogenase (NADP(+)))

The same reaction in each source database:
- MetaCyc RXN-16034: ursodeoxycholate + NADP+ <=> 7-oxolithocholate + NADPH + H+
- Rhea 47540: 7-oxolithocholate + NADPH + H(+) = ursodeoxycholate + NADP(+)
- ModelSEED rxn45750: NADP + Ursodiol = NADPH + H+ + 3alpha-hydroxy-7-oxo-5beta-cholan-24-oate
